Type: small molecule
Organism: Homo sapiens

Curated causal relations that act on it:
Nucleolar ribonuclease P complex (complex: RPP25, RPP40, POP7, RPP14, POP4, RPP38, RPP30, RPP21, POP1, POP5) up-regulates the quantity of [this small molecule] by chemical modification.
  Evidence (PMID 30454648; Homo sapiens): Ribonuclease (RNase) P is a ubiquitous ribozyme that cleaves the 5' leader from precursor tRNAs. Here, we report cryo-electron microscopy structures of the human nuclear RNase P alone and in complex with tRNAVal. Human RNase P is a large ribonucleoprotein complex that contains 10 protein components and one catalytic RNA.

RNA Polymerase III (complex: POLR3A, POLR1C, POLR3G, CRCP, POLR3D, POLR1D, POLR2E, POLR2H, POLR2K, POLR2F, POLR2L, POLR3C, POLR3F, POLR3E, POLR3B, POLR3K, POLR3H) up-regulates the quantity of [this small molecule] by chemical modification.
  Evidence (PMID 27911719; Homo sapiens): RNAPIII is specialized for transcription of short, abundant nonprotein-coding RNA transcripts. In addition to all tRNAs, RNAPIII transcribes the 5S rRNA and other essential RNAs, including the U6 small nuclear RNA (snRNA), the snR52 small nucleolar RNA and the RNA components of the signal recognition particle (SRP1) and RNase P (RPR1)

AARS1 (Alanine--tRNA ligase, cytoplasmic) down-regulates the quantity of [this small molecule] by chemical modification.
  Evidence (PMID 32314272; Homo sapiens): Alanyl-tRNA synthetase 1 (AARS1) gene encodes a ubiquitously expressed class II enzyme that catalyzes the attachment of alanine to the cognate tRNA. AARS1 mutations are frequently responsible for autosomal dominant Charcot-Marie-Tooth disease type 2N (CMT2N).

Regulated entity: tRNA(Ala)
Identifier: CHEBI:29170